Mechanisms by which fasting or fasting-mimicking diets kill cancer cells in solid tumors
Fasting as an Adjuvant Therapy for Cancer: Mechanism of Action and Clinical Practice. Yichun Xie, et al. Biomolecules. 2024 Nov;14(11). PMC11591922, F3

Mechanisms by which fasting or fasting-mimicking diets kill cancer cells in solid tumors. Preclinical and preliminary clinical data suggest that fasting or FMDs reduce levels of nutrients and factors that promote tumor growth, including glucose, IGF1, and insulin, and enhance autophagy. Fasting is involved in the TCA cycle through the production of lactate from GLUT and aerobic glycolysis, and carbon dioxide from TCA is involved in mitochondrial function. Reducing glucose uptake and forcing cancer cells to increase OXPHOS, ROS, ΔΨm loss, and ADP/ATP induce an anti-Warburg effect, which leads to oxidative DNA damage, p53 activation, DNA damage, and cell death, especially during chemotherapy. Fasting or fasting-mimicking diets act on the AMPK signaling pathway via IGF1 and activate the organismal autophagy pathway via P62 and LC3II. Fasting or fasting analog diets can reduce CD73 levels in certain cancer cells by activating autophagy, thereby attenuating adenosine production in the extracellular milieu and preventing the transition of macrophages to an immunosuppressive M2 phenotype. Notably, fasting or fasting-mimicking diets can have very different or even opposite effects in different cancer cell types, or even in the same cancer cell type

Possible Homo sapiens genes, matched automatically to the figure's text: AN, IGF1R, FOXO1, IGF1, ATG7, ATG101, ATG13, ULK1, MTOR, SIRT3
